Recon3D flux-consistent model: Transport, extracellular (part 15 of 20)
Organism: Homo sapiens
2652 reactions and 291 genes.

- H+ [extracellular space] + Tryptophanyl-Isoleucyl-Lysine [extracellular space] ⇌ H+ [cytosol] + Tryptophanyl-Isoleucyl-Lysine [cytosol]. Transport of TrpIleLys, Extracellular, encoded by SLC15A1 or SLC15A2.
- H+ [extracellular space] + Tryptophanyl-Isoleucyl-Tryptophan [extracellular space] ⇌ H+ [cytosol] + Tryptophanyl-Isoleucyl-Tryptophan [cytosol]. Transport of TrpIleTrp, Extracellular, encoded by SLC15A1 or SLC15A2.
- H+ [extracellular space] + Tryptophanyl-Leucyl-Valine [extracellular space] ⇌ H+ [cytosol] + Tryptophanyl-Leucyl-Valine [cytosol]. Transport of TrpLeuVal, Extracellular, encoded by SLC15A1 or SLC15A2.
- H+ [extracellular space] + Tryptophanyl-Lysine [extracellular space] ⇌ H+ [cytosol] + Tryptophanyl-Lysine [cytosol]. Transport of TrpLys, Extracellular, encoded by SLC15A1 or SLC15A2.
- H+ [extracellular space] + Tryptophanyl-Methionyl-Arginine [extracellular space] ⇌ H+ [cytosol] + Tryptophanyl-Methionyl-Arginine [cytosol]. Transport of TrpMetArg, Extracellular, encoded by SLC15A1 or SLC15A2.
- H+ [extracellular space] + Tryptophanyl-Methionyl-Valine [extracellular space] ⇌ H+ [cytosol] + Tryptophanyl-Methionyl-Valine [cytosol]. Transport of TrpMetVal, Extracellular, encoded by SLC15A1 or SLC15A2.
- H+ [extracellular space] + Tryptophanyl-Phenylalanine [extracellular space] ⇌ H+ [cytosol] + Tryptophanyl-Phenylalanine [cytosol]. Transport of TrpPhe, Extracellular, encoded by SLC15A1 or SLC15A2.
- H+ [extracellular space] + Tryptophanyl-Prolyl-Glycine [extracellular space] ⇌ H+ [cytosol] + Tryptophanyl-Prolyl-Glycine [cytosol]. Transport of TrpProGly, Extracellular, encoded by SLC15A1 or SLC15A2.
- H+ [extracellular space] + Tryptophanyl-Prolyl-Leucine [extracellular space] ⇌ H+ [cytosol] + Tryptophanyl-Prolyl-Leucine [cytosol]. Transport of TrpProLeu, Extracellular, encoded by SLC15A1 or SLC15A2.
- H+ [extracellular space] + Tryptophanyl-Prolyl-Valine [extracellular space] ⇌ H+ [cytosol] + Tryptophanyl-Prolyl-Valine [cytosol]. Transport of TrpProVal, Extracellular, encoded by SLC15A1 or SLC15A2.
- H+ [extracellular space] + Tryptophanyl-Seryl-Tyrosine [extracellular space] ⇌ H+ [cytosol] + Tryptophanyl-Seryl-Tyrosine [cytosol]. Transport of TrpSertyr, Extracellular, encoded by SLC15A1 or SLC15A2.
- H+ [extracellular space] + Tryptophanyl-Threonyl-Glutamate [extracellular space] ⇌ H+ [cytosol] + Tryptophanyl-Threonyl-Glutamate [cytosol]. Transport of TrpThrGlu, Extracellular, encoded by SLC15A1 or SLC15A2.
- H+ [extracellular space] + Tryptophanyl-Threonyl-Isoleucine [extracellular space] ⇌ H+ [cytosol] + Tryptophanyl-Threonyl-Isoleucine [cytosol]. Transport of TrpThrIle, Extracellular, encoded by SLC15A1 or SLC15A2.
- H+ [extracellular space] + Tryptophanyl-Threonyl-Tyrosine [extracellular space] ⇌ H+ [cytosol] + Tryptophanyl-Threonyl-Tyrosine [cytosol]. Transport of TrpThrtyr, Extracellular, encoded by SLC15A1 or SLC15A2.
- H+ [extracellular space] + Tryptophanyl-Tyrosyl-Glutamine [extracellular space] ⇌ H+ [cytosol] + Tryptophanyl-Tyrosyl-Glutamine [cytosol]. Transport of TrptyrGln, Extracellular, encoded by SLC15A1 or SLC15A2.
- H+ [extracellular space] + Tryptophanyl-Tyrosyl-Tyrosine [extracellular space] ⇌ H+ [cytosol] + Tryptophanyl-Tyrosyl-Tyrosine [cytosol]. Transport of Trptyrtyr, Extracellular, encoded by SLC15A1 or SLC15A2.
- H+ [extracellular space] + Tryptophanyl-Valyl-Aspartate [extracellular space] ⇌ H+ [cytosol] + Tryptophanyl-Valyl-Aspartate [cytosol]. Transport of TrpValAsp, Extracellular, encoded by SLC15A1 or SLC15A2.
- H+ [extracellular space] + Tyrosyl-Alanine [extracellular space] ⇌ H+ [cytosol] + Tyrosyl-Alanine [cytosol]. Transport of TyrAla, Extracellular, encoded by SLC15A1 or SLC15A2.
- H+ [extracellular space] + Tyrosyl-Alaninyl-Phenylalanine [extracellular space] ⇌ H+ [cytosol] + Tyrosyl-Alaninyl-Phenylalanine [cytosol]. Transport of TyrAlaPhe, Extracellular, encoded by SLC15A1 or SLC15A2.
- H+ [extracellular space] + Tyrosyl-Arginyl-Glutamate [extracellular space] ⇌ H+ [cytosol] + Tyrosyl-Arginyl-Glutamate [cytosol]. Transport of TyrArgGlu, Extracellular, encoded by SLC15A1 or SLC15A2.
- H+ [extracellular space] + Tyrosyl-Arginyl-Serine [extracellular space] ⇌ H+ [cytosol] + Tyrosyl-Arginyl-Serine [cytosol]. Transport of TyrArgSer, Extracellular, encoded by SLC15A1 or SLC15A2.
- H+ [extracellular space] + Tyrosyl-Aspartyl-Arginine [extracellular space] ⇌ H+ [cytosol] + Tyrosyl-Aspartyl-Arginine [cytosol]. Transport of TyrAspArg, Extracellular, encoded by SLC15A1 or SLC15A2.
- H+ [extracellular space] + Tyrosyl-Cysteinyl-Glycine [extracellular space] ⇌ H+ [cytosol] + Tyrosyl-Cysteinyl-Glycine [cytosol]. Transport of TyrCysGly, Extracellular, encoded by SLC15A1 or SLC15A2.
- H+ [extracellular space] + Tyrosyl-Cysteinyl-Threonine [extracellular space] ⇌ H+ [cytosol] + Tyrosyl-Cysteinyl-Threonine [cytosol]. Transport of TyrCysThr, Extracellular, encoded by SLC15A1 or SLC15A2.
- H+ [extracellular space] + Tyrosyl-Glutamate [extracellular space] ⇌ H+ [cytosol] + Tyrosyl-Glutamate [cytosol]. Transport of TyrGlu, Extracellular, encoded by SLC15A1 or SLC15A2.
- H+ [extracellular space] + Tyrosyl-Leucyl-Arginine [extracellular space] ⇌ H+ [cytosol] + Tyrosyl-Leucyl-Arginine [cytosol]. Transport of TyrLeuArg, Extracellular, encoded by SLC15A1 or SLC15A2.
- H+ [extracellular space] + Tyrosyl-Phenylalanyl-Tyrosine [extracellular space] ⇌ H+ [cytosol] + Tyrosyl-Phenylalanyl-Tyrosine [cytosol]. Transport of TyrPhetyr, Extracellular, encoded by SLC15A1 or SLC15A2.
- H+ [extracellular space] + Tyrosyl-Threonine [extracellular space] ⇌ H+ [cytosol] + Tyrosyl-Threonine [cytosol]. Transport of TyrThr, Extracellular, encoded by SLC15A1 or SLC15A2.
- H+ [extracellular space] + Tyrosyl-Tryptophanyl-Phenylalanine [extracellular space] ⇌ H+ [cytosol] + Tyrosyl-Tryptophanyl-Phenylalanine [cytosol]. Transport of TyrTrpPhe, Extracellular, encoded by SLC15A1 or SLC15A2.
- H+ [extracellular space] + Tyrosyl-Tyrosine [extracellular space] ⇌ H+ [cytosol] + Tyrosyl-Tyrosine [cytosol]. Transport of Tyrtyr, Extracellular, encoded by SLC15A1 or SLC15A2.
- H+ [extracellular space] + Tyrosyl-Valyl-Methionine [extracellular space] ⇌ H+ [cytosol] + Tyrosyl-Valyl-Methionine [cytosol]. Transport of TyrValMet, Extracellular, encoded by SLC15A1 or SLC15A2.
- H+ [extracellular space] + Valyl-Arginyl-Glycine [extracellular space] ⇌ H+ [cytosol] + Valyl-Arginyl-Glycine [cytosol]. Transport of ValArgGly, Extracellular, encoded by SLC15A1 or SLC15A2.
- H+ [extracellular space] + Valyl-Histidyl-Asparagine [extracellular space] ⇌ H+ [cytosol] + Valyl-Histidyl-Asparagine [cytosol]. Transport of ValHisAsn, Extracellular, encoded by SLC15A1 or SLC15A2.
- H+ [extracellular space] + Valyl-Leucyl-Phenylalanine [extracellular space] ⇌ H+ [cytosol] + Valyl-Leucyl-Phenylalanine [cytosol]. Transport of ValLeuPhe, Extracellular, encoded by SLC15A1 or SLC15A2.
- H+ [extracellular space] + Valyl-Lysyl-Tyrosine [extracellular space] ⇌ H+ [cytosol] + Valyl-Lysyl-Tyrosine [cytosol]. Transport of ValLystyr, Extracellular, encoded by SLC15A1 or SLC15A2.
- H+ [extracellular space] + Valyl-Phenylalanyl-Arginine [extracellular space] ⇌ H+ [cytosol] + Valyl-Phenylalanyl-Arginine [cytosol]. Transport of ValPheArg, Extracellular, encoded by SLC15A1 or SLC15A2.
- H+ [extracellular space] + Valyl-Prolyl-Tryptophan [extracellular space] ⇌ H+ [cytosol] + Valyl-Prolyl-Tryptophan [cytosol]. Transport of ValProTrp, Extracellular, encoded by SLC15A1 or SLC15A2.
- H+ [extracellular space] + Valyl-Seryl-Arginine [extracellular space] ⇌ H+ [cytosol] + Valyl-Seryl-Arginine [cytosol]. Transport of ValSerArg, Extracellular, encoded by SLC15A1 or SLC15A2.
- H+ [extracellular space] + Valyl-Tryptophanyl-Phenylalanine [extracellular space] ⇌ H+ [cytosol] + Valyl-Tryptophanyl-Phenylalanine [cytosol]. Transport of ValTrpPhe, Extracellular, encoded by SLC15A1 or SLC15A2.
- H+ [extracellular space] + Valyl-Tryptophanyl-Valine [extracellular space] ⇌ H+ [cytosol] + Valyl-Tryptophanyl-Valine [cytosol]. Transport of ValTrpVal, Extracellular, encoded by SLC15A1 or SLC15A2.
- H+ [extracellular space] + Valyl-Valine [extracellular space] ⇌ H+ [cytosol] + Valyl-Valine [cytosol]. Transport of ValVal, Extracellular, encoded by SLC15A1 or SLC15A2.
- H+ [extracellular space] + Tryptophanyl-Glycyl-Aspartate [extracellular space] ⇌ H+ [cytosol] + Tryptophanyl-Glycyl-Aspartate [cytosol]. Transport of TrpGlyAsp, Extracellular, encoded by SLC15A1 or SLC15A2.
- 2-Palmitoylglycerophosphocholine [extracellular space] ⇌ 2-Palmitoylglycerophosphocholine [cytosol]. Transport of 2-Palmitoylglycerophosphocholine, no gene assigned. Added during debugging the metabolomic data sets, to enable their uptake by kidney and flux consistency in blood circulation.
- 1-Gamma-Linolenoyl-Cholesterol, Cholesterol-Ester (18:3, Delta 6, 9, 12) [extracellular space] ⇌ 1-Gamma-Linolenoyl-Cholesterol, Cholesterol-Ester (18:3, Delta 6, 9, 12) [cytosol]. Transport of 1-Gamma-Linolenoyl-Cholesterol, Cholesterol-Ester (18:3, Delta 6, 9, 12), no gene assigned. Added during debugging the metabolomic data sets, to enable their uptake by kidney and flux consistency in blood circulation.
- 1-Linoleoyl-Cholesterol, Cholesterol-Ester (18:2, Delta 9, 12) [extracellular space] ⇌ 1-Linoleoyl-Cholesterol, Cholesterol-Ester (18:2, Delta 9, 12) [cytosol]. Transport of 1-Gamma-Linolenoyl-Cholesterol, Cholesterol-Ester (18:2, Delta 9, 12), no gene assigned. Added during debugging the metabolomic data sets, to enable their uptake by kidney and flux consistency in blood circulation.
- 1-Timnodnoyl-Cholesterol, Cholesterol-Ester (20:5, Delta 5,8,11,14,17) [extracellular space] ⇌ 1-Timnodnoyl-Cholesterol, Cholesterol-Ester (20:5, Delta 5,8,11,14,17) [cytosol]. Transport of 1-Timnodnoyl-Cholesterol, Cholesterol-Ester (20:5, Delta 5, 8, 11, 14, 17), no gene assigned. Added during debugging the metabolomic data sets, to enable their uptake by kidney and flux consistency in blood circulation.
- Cholesteryl Docosahexanoate, Cholesterol-Ester (22:6, Delta 4,7,10,13,16,19) [extracellular space] ⇌ Cholesteryl Docosahexanoate, Cholesterol-Ester (22:6, Delta 4,7,10,13,16,19) [cytosol]. Transport of Cholesteryl Docosahexanoate, Cholesterol-Ester (22:6, Delta 4, 7, 10, 13, 16, 19), no gene assigned. Added during debugging the metabolomic data sets, to enable their uptake by kidney and flux consistency in blood circulation.
- 1-Docosatetraenoyglycerophosphoethanolamine (22:4, Delta 7, 10, 13, 16) [extracellular space] ⇌ 1-Docosatetraenoyglycerophosphoethanolamine (22:4, Delta 7, 10, 13, 16) [cytosol]. Transport of 1-Docosatetraenoyglycerophosphoethanolamine (22:4, Delta 7, 10, 13, 16), no gene assigned. Added during debugging the metabolomic data sets, to enable their uptake by kidney and flux consistency in blood circulation.
- Lysopc A C26:1 (Delta 5) [extracellular space] ⇌ Lysopc A C26:1 (Delta 5) [cytosol]. Transport of Lysopc A C26:1 (Delta 5), no gene assigned. Added during debugging the metabolomic data sets, to enable their uptake by kidney and flux consistency in blood circulation.
- Lysopc A C28:1 (Delta 5) [extracellular space] ⇌ Lysopc A C28:1 (Delta 5) [cytosol]. Transport of Lysopc A C28:1 (Delta 5), no gene assigned. Added during debugging the metabolomic data sets, to enable their uptake by kidney and flux consistency in blood circulation.
- Lysopc A C28:0 [extracellular space] ⇌ Lysopc A C28:0 [cytosol]. Transport of Lysopc A C28:0, no gene assigned. Added during debugging the metabolomic data sets, to enable their uptake by kidney and flux consistency in blood circulation.
- Hexanoate (N-C6:0) [cytosol] ⇌ Hexanoate (N-C6:0) [extracellular space]. Transport of Hexanoate (N-C6:0), Extracellular, no gene assigned. No evidence found for such reaction, added for resolving deadend
- GlcNac-Alpha-1,4-Core 1 [cytosol] ⇌ GlcNac-Alpha-1,4-Core 1 [extracellular space]. Extracellular Transport of gncore  1, no gene assigned. No evidence found for such reaction, added for resolving deadend
- GlcNac-Alpha-1,4-Core 2 [cytosol] ⇌ GlcNac-Alpha-1,4-Core 2 [extracellular space]. Extracellular Transport of gncore  2, no gene assigned. No evidence found for such reaction, added for resolving deadend
- L-Homocystine [cytosol] ⇌ L-Homocystine [extracellular space]. Transport of Homocystine, no gene assigned.
- 13-Docosenoate [cytosol] ⇌ 13-Docosenoate [extracellular space]. Ce2512Te, no gene assigned. PMID 22041191. taken from adipocyte model
- 2 H2O [cytosol] + 2 ATP [cytosol] + 3 3-Methoxytyramine [cytosol] → 2 H+ [cytosol] + 2 ADP [cytosol] + 2 Orthophosphate [cytosol] + 3 3-Methoxytyramine [extracellular space]. 3-Methoxytyramine Secretion via Secretory Vesicle (ATP Driven), no gene assigned. PMID 21749716. taken from RBC model
- Ethanolamine [extracellular space] ⇌ Ethanolamine [cytosol]. Ethanolamine Transport via Diffusion, Extracellular, no gene assigned. PMID 21749716. taken from RBC model
- H2O [cytosol] + ATP [cytosol] + Glutathione Disulfide (Oxidized Glutathione) [cytosol] → H+ [cytosol] + ADP [cytosol] + Orthophosphate [cytosol] + Glutathione Disulfide (Oxidized Glutathione) [extracellular space]. Oxidized Glutathione Irreversible Active Transport (Rbc), no gene assigned. PMID 21749716. taken from RBC model
- L-Homocysteine [extracellular space] ⇌ L-Homocysteine [cytosol]. Homocysteine Transport, Extracellular, no gene assigned. PMID 21749716. taken from RBC model
- H+ [extracellular space] + Orotate [extracellular space] → H+ [cytosol] + Orotate [cytosol]. Orotate Transporter, no gene assigned. PMID 21749716. taken from RBC model
- H+ [extracellular space] ⇌ H+ [cytosol]. Proton Diffusion, no gene assigned. PMID 21749716. taken from RBC model
- N-Acetyl-D-Galactosamine [cytosol] → N-Acetyl-D-Galactosamine [extracellular space]. N-Acetylgalactosamine Export, no gene assigned. PMID 25901891. Systematic prediction of health-relevant human-microbial co-metabolism through a computational framework
- Core 4 [Golgi apparatus] → Core 4 [extracellular space]. Core4 (Mucin O-Glycan) Export, no gene assigned. PMID 25901891. Systematic prediction of health-relevant human-microbial co-metabolism through a computational framework
- Core 5 [Golgi apparatus] → Core 5 [extracellular space]. Core5 (Mucin O-Glycan) Export, no gene assigned. PMID 25901891. Systematic prediction of health-relevant human-microbial co-metabolism through a computational framework
- Core 5 [cytosol] ⇌ Core 5 [extracellular space]. HMR 9660, no gene assigned.
- Core 7 [Golgi apparatus] → Core 7 [extracellular space]. Core7 (Mucin O-Glycan) Export, no gene assigned. PMID 25901891. Systematic prediction of health-relevant human-microbial co-metabolism through a computational framework
- Core 7 [cytosol] ⇌ Core 7 [extracellular space]. HMR 9661, no gene assigned.
- Core 8 [Golgi apparatus] → Core 8 [extracellular space]. Core8 (Mucin O-Glycan) Export, no gene assigned. PMID 25901891. Systematic prediction of health-relevant human-microbial co-metabolism through a computational framework
- Core 8 [cytosol] ⇌ Core 8 [extracellular space]. HMR 9662, no gene assigned.
- Disialyl-T Antigen [Golgi apparatus] → Disialyl-T Antigen [extracellular space]. Dst_Antigen (Mucin O-Glycan) Export, no gene assigned. PMID 25901891. Systematic prediction of health-relevant human-microbial co-metabolism through a computational framework
- Disialyl-T Antigen [cytosol] ⇌ Disialyl-T Antigen [extracellular space]. HMR 7173, no gene assigned.
- D-Galactosamine [extracellular space] ⇌ D-Galactosamine [cytosol]. Galactosamine Import, no gene assigned. PMID 25901891. Systematic prediction of health-relevant human-microbial co-metabolism through a computational framework
- Menaquinone-10 [cytosol] ⇌ Menaquinone-10 [extracellular space]. Menaquinone Secretion/ Uptake (Menaquinone 10), no gene assigned. PMID 25901891. Systematic prediction of health-relevant human-microbial co-metabolism through a computational framework
- Menaquinone-11 [cytosol] ⇌ Menaquinone-11 [extracellular space]. Menaquinone Secretion/ Uptake (Menaquinone 11), no gene assigned. PMID 25901891. Systematic prediction of health-relevant human-microbial co-metabolism through a computational framework
- Menaquinone-7 [cytosol] ⇌ Menaquinone-7 [extracellular space]. Menaquinone Secretion/ Uptake (Menaquinone 7), no gene assigned. PMID 25901891. Systematic prediction of health-relevant human-microbial co-metabolism through a computational framework
- Menaquinone-9 [cytosol] ⇌ Menaquinone-9 [extracellular space]. Menaquinone Secretion/ Uptake (Menaquinone 9), no gene assigned. PMID 25901891. Systematic prediction of health-relevant human-microbial co-metabolism through a computational framework
- De-Fuc Form Of Pa6 (Wo Peptide Linkage) [extracellular space] ⇌ De-Fuc Form Of Pa6 (Wo Peptide Linkage) [cytosol]. De-Fuc Form of Pa6 (W/O Peptide Linkage) Transport, Lysosome to Extracellular, no gene assigned. PMID 25901891. Systematic prediction of health-relevant human-microbial co-metabolism through a computational framework
- Sialyl-Tn Antigen [Golgi apparatus] → Sialyl-Tn Antigen [extracellular space]. Stn_Antigen (Mucin O-Glycan) Export, no gene assigned. PMID 25901891. Systematic prediction of health-relevant human-microbial co-metabolism through a computational framework
- Sialyl-Tn Antigen [cytosol] ⇌ Sialyl-Tn Antigen [extracellular space]. HMR 7184, no gene assigned.
- H+ [extracellular space] + Lipoamide [extracellular space] ⇌ H+ [cytosol] + Lipoamide [cytosol]. Lipoamide Transport, no gene assigned. PMID 17536819.
- F1Alpha [extracellular space] ⇌ F1Alpha [lysosome]. Transport of F1Alpha, Lysosomal, no gene assigned.
- F1Alpha [extracellular space] ⇌ F1Alpha [Golgi apparatus]. Transport of F1Alpha, Golgi Apparatus, no gene assigned.
- O-Methylhippurate [cytosol] ⇌ O-Methylhippurate [extracellular space]. Transport of O-Methylhippurate, Extracellular, no gene assigned. PMID 4436409.
- Phosphorylase-Limit Dextrin (Glycogenin-1,6{4[1,4-Glc], 4[1,4-Glc]}) [cytosol] ⇌ Phosphorylase-Limit Dextrin (Glycogenin-1,6{4[1,4-Glc], 4[1,4-Glc]}) [extracellular space]. Transport of Phosphorylase-Limit Dextrin, no gene assigned. found in diet (FDB012148).
- H2O [cytosol] + ATP [cytosol] + 3Alpha,7Alpha-Dihydroxy-5Beta-Cholestanate [cytosol] → H+ [cytosol] + ADP [cytosol] + Orthophosphate [cytosol] + 3Alpha,7Alpha-Dihydroxy-5Beta-Cholestanate [extracellular space]. Transport of 3Alpha, 7Alpha-Dihydroxy-5Beta-Cholestanate, Active Transport, encoded by ABCB11 or ABCC3 or ABCC11. PMID 19498215.
- Sodium [cytosol] + 3Alpha,7Alpha-Dihydroxy-5Beta-Cholestanate [cytosol] ⇌ Sodium [extracellular space] + 3Alpha,7Alpha-Dihydroxy-5Beta-Cholestanate [extracellular space]. Transport of 3Alpha, 7Alpha-Dihydroxy-5Beta-Cholestanate, Sodium Symport, encoded by SLC10A1. PMID 19498215.
- H2O [cytosol] + ATP [cytosol] + 3Alpha,7Alpha,12Alpha-Trihydroxy-5Beta-Cholestanoate [cytosol] → H+ [cytosol] + ADP [cytosol] + Orthophosphate [cytosol] + 3Alpha,7Alpha,12Alpha-Trihydroxy-5Beta-Cholestanoate [extracellular space]. Transport of 3Alpha, 7Alpha, 12Alpha-Trihydroxy-5Beta-Cholestanoate, Active Transport, encoded by ABCB11 or ABCC3 or ABCC11. PMID 19498215.
- Sodium [cytosol] + 3Alpha,7Alpha,12Alpha-Trihydroxy-5Beta-Cholestanoate [cytosol] ⇌ Sodium [extracellular space] + 3Alpha,7Alpha,12Alpha-Trihydroxy-5Beta-Cholestanoate [extracellular space]. Transport of 3Alpha, 7Alpha, 12Alpha-Trihydroxy-5Beta-Cholestanoate, Sodium Symport, encoded by SLC10A1. PMID 19498215.
- H2O [cytosol] + ATP [cytosol] + 5Beta-Cholestane-3Alpha,7Alpha,26-Triol [cytosol] → H+ [cytosol] + ADP [cytosol] + Orthophosphate [cytosol] + 5Beta-Cholestane-3Alpha,7Alpha,26-Triol [extracellular space]. Transport of 5Beta-Cholestane-3Alpha, 7Alpha, 26-Triol, Active Transport, encoded by ABCB11 or ABCC3 or ABCC11. PMID 19498215.
- Sodium [cytosol] + 5Beta-Cholestane-3Alpha,7Alpha,26-Triol [cytosol] ⇌ Sodium [extracellular space] + 5Beta-Cholestane-3Alpha,7Alpha,26-Triol [extracellular space]. Transport of 5Beta-Cholestane-3Alpha, 7Alpha, 26-Triol, Sodium Symport, encoded by SLC10A1. PMID 19498215.
- H2O [cytosol] + ATP [cytosol] + 7Alpha-Hydroxycholest-4-En-3-One [cytosol] → H+ [cytosol] + ADP [cytosol] + Orthophosphate [cytosol] + 7Alpha-Hydroxycholest-4-En-3-One [extracellular space]. Transport of 7Alpha-Hydroxycholest-4-En-3-One, Active Transport, encoded by ABCB11 or ABCC3 or ABCC11. PMID 19498215.
- Sodium [cytosol] + 7Alpha-Hydroxycholest-4-En-3-One [cytosol] ⇌ Sodium [extracellular space] + 7Alpha-Hydroxycholest-4-En-3-One [extracellular space]. Transport of 7Alpha-Hydroxycholest-4-En-3-One, Sodium Symport, encoded by SLC10A1. PMID 19498215.
- H2O [cytosol] + ATP [cytosol] + 7Alpha,12Alpha-Dihydroxycholest-4-En-3-One [cytosol] → H+ [cytosol] + ADP [cytosol] + Orthophosphate [cytosol] + 7Alpha,12Alpha-Dihydroxycholest-4-En-3-One [extracellular space]. Transport of 7Alpha, 12Alpha-Dihydroxycholest-4-En-3-One, Active Transport, encoded by ABCB11 or ABCC3 or ABCC11. PMID 19498215.
- H2O [cytosol] + ATP [cytosol] + 7-Ketolithocholate [cytosol] → H+ [cytosol] + ADP [cytosol] + Orthophosphate [cytosol] + 7-Ketolithocholate [extracellular space]. Transport of 7-Ketolithocholate, Active Transport, encoded by ABCB11 or ABCC3 or ABCC11. PMID 19498215.
- Sodium [cytosol] + 7-Ketolithocholate [cytosol] ⇌ Sodium [extracellular space] + 7-Ketolithocholate [extracellular space]. Transport of 7-Ketolithocholate, Sodium Symport, encoded by SLC10A1. PMID 19498215.
- CO2 [extracellular space] ⇌ CO2 [cytosol]. CO2 Transporter via Diffusion, no gene assigned. tv renamed from CO2TPr to CO2t NCD
- H+ [extracellular space] + Glycylleucine [extracellular space] → H+ [cytosol] + Glycylleucine [cytosol]. Transport of Glycylleucine by the Apical Pept1 Amino Acid Transporters, encoded by SLC15A1. PMID 7858848, 14965252, 14977407, 10330047. PEPT1 appears to transport all di- and tri- peptides across the brush border of the intestinal cells (Sareen S. Gropper, Jack L. Smith, James L. Groff (2009) Advanced nutrition and human metabolism, Wadsworth cengage learning, 5th edition, page 193). PEPT1 is expressed highly in intestinal cells where as PEPT2 is localized to renal cells (PMID: 10330047).
- H2O [extracellular space] ⇌ H2O [cytosol]. H2O Transport via Diffusion, encoded by AQP1 or AQP4 or MIP or AQP2 or AQP5 or AQP8. PMID 11024018, 11034615, 12748858, 2490366, 8063771. renamed from H20t5 to H2Ot NCD
- H+ [extracellular space] + Sodium [cytosol] ⇌ H+ [cytosol] + Sodium [extracellular space]. Sodium Proton Antiporter (H:Na Is 1:1), encoded by SLC9A4 or SLC9A1 or SLC9A3 or SLC9A2 or SLC9A5. PMID 10444453, 12845533, 2536298, 2581505, 7631746, 7759094, 8199403, 8595899, 9933641.
- Oxygen [extracellular space] ⇌ Oxygen [cytosol]. O2 Transport (Diffusion), no gene assigned. tv renamed from O2TP to O2t to avoid confusion with transport reaction from cytosol to peroxisome NCD
- H+ [extracellular space] + Orthophosphate [extracellular space] ⇌ H+ [cytosol] + Orthophosphate [cytosol]. Transport of Orthophosphate, no gene assigned. PMID 22041191. taken from adipocyte model
- Guanine [extracellular space] ⇌ Guanine [cytosol]. Transport of Guanine, encoded by SLC29A2. PMID 12006583, 12838422.
- Ammonium [extracellular space] ⇌ Ammonium [cytosol]. Transport of Ammonium ion, no gene assigned. PMID 22041191. taken from adipocyte model
- Hypoxanthine [extracellular space] ⇌ Hypoxanthine [cytosol]. Hypoxanthine Transport, encoded by SLC29A2. PMID 12006583, 12838422.
- 3 Sodium [extracellular space] + Orthophosphate [extracellular space] ⇌ Orthophosphate [cytosol] + 3 Sodium [cytosol]. Phosphate Transport In/Out via Three Na+ Symporter, encoded by SLC17A4 or SLC17A3 or SLC17A2 or SLC17A1 or SLC34A1 or SLC34A2. PMID 12750889, 12811560, 8815811. Merged GPRs from PIt7 and PIt7r. May 2011 IT
- Aldehydo-D-Xylose [extracellular space] ⇌ Aldehydo-D-Xylose [cytosol]. D-Xylose Reversible Transport, encoded by SLC2A3. PMID 10421229, 12750891, 3170580, 8504756, 9230074.
- Pyridoxine [extracellular space] ⇌ Pyridoxine [cytosol]. Transport of Pyridoxine via Diffusion, no gene assigned. PMID 6380540.
- Pyridoxal [extracellular space] ⇌ Pyridoxal [cytosol]. Transport of Pyridoxal, no gene assigned. PMID 6380540.
- Pyridoxamine [extracellular space] ⇌ Pyridoxamine [cytosol]. Transport of Pyridoxamine via Diffusion, no gene assigned. PMID 6380540.
- Ethanol [extracellular space] ⇌ Ethanol [cytosol]. Ethanol Reversible Transport, no gene assigned.
- Acetaldehyde [extracellular space] ⇌ Acetaldehyde [cytosol]. Acetaldehyde Reversible Transport, no gene assigned.
- Menaquinone-8 [cytosol] ⇌ Menaquinone-8 [extracellular space]. Menaquinone Secretion/ Uptake (Menaquinone 8), no gene assigned. PMID 25901891. Systematic prediction of health-relevant human-microbial co-metabolism through a computational framework
- H+ [extracellular space] + Keto-Phenylpyruvate [extracellular space] ⇌ H+ [cytosol] + Keto-Phenylpyruvate [cytosol]. Transport of Phenylpyruvate via Proton Symport, encoded by SLC16A1 or SLC16A7 or SLC16A3. PMID 4418160.
- 3-Methoxy-4-Hydroxymandelate [cytosol] → 3-Methoxy-4-Hydroxymandelate [extracellular space]. Transport 3-Methoxy-4-Hydroxymandelate, Extracellular, no gene assigned. PMID 15317907. Vanillylmandelic acid is instead formed in the liver by oxidation of 3-methoxy-4-hydroxyphenylglycol catalyzed by alcohol and aldehyde dehydrogenases. Compared to intraneuronal deamination, extraneuronal O-methylation of norepinephrine and epinephrine to metanephrines represent minor pathways of metabolism. The single largest source of metanephrines is the adrenal medulla. Similarly, pheochromocytoma tumor cells produce large amounts of metanephrines from catecholamines leaking from stores. Thus, these metabolites are particularly useful for detecting pheochromocytomas. The large contribution 
- Glyoxylate [cytosol] → Glyoxylate [extracellular space]. Transport of Glyoxylate, Extracellular, no gene assigned. PMID 17055076, 23966945. The distribution of glyoxylate cycle enzymes between peroxisomal matrix and cytosol implies that within one cycle the peroxisomal membrane has to be crossed by various metabolites (Fig. 4). The mechanisms how such small organic metabolites are transported across the peroxisomal membrane are still a matter of debate. Early investigations indicated that yeast peroxisomes contain channels [70], [71] and [72] and allow free diffusion of metabolites. This is in accordance with experimental results from plants [73] or more recently from mammals [74] suggesting porin-like proteins in the peroxisomal 
- N-Acetyl-Tyrosine [cytosol] → N-Acetyl-Tyrosine [extracellular space]. Secretion of N-Acetyl-Tyrosine, no gene assigned. PMID 7705801, 2507878, 11005799. N-acetyl-tyrosine is a urinary biomarker for IEMs
- Succinylacetone [cytosol] → Succinylacetone [extracellular space]. Transport of Succinylacetone, no gene assigned. succinylacetone has been proposed as the presumed toxin in tyrosinemia because of its sturctural similarity to maleic acid. Normal rats injected with this compound develop proteinuria, glucosuria, and aminoaciduira. Renal tubules incubated with succinylacetone have reduced amino acid, sugar, and phosphate transport, ATP levels and o2 consumption. succinylacetone inhibits renal brush-border membrane transport and alters membrane fluidity. thus, succinylacetone may be the cause of fanconi syndrome in tyrosinemia.
- N-Acetylvanilalanine [cytosol] → N-Acetylvanilalanine [extracellular space]. Secretion of Acetyl-Vanilalanine, no gene assigned. Aromatic l-aminoacid decarboxylase (AADC) deficiency is a neurotransmitter defect leading to a combined deficiency of catecholamines and serotonin. Patients are usually detected in infancy due to developmental delay, hypotonia, and extrapyramidal movements. Diagnosis is based on an abnormal neurotransmitter metabolite profile in CSF and reduced AADC activity in plasma. An elevation of vanillactic acid (VLA) has been described as the only abnormality detected in organic acid analysis (OA) of urine. We report a patient who presented in the neonatal period with lethargy, hypotonia, metabolic acid
- Vanil-Lactate [cytosol] → Vanil-Lactate [extracellular space]. Secretion of Vanil-Lactate, no gene assigned. Aromatic l-aminoacid decarboxylase (AADC) deficiency is a neurotransmitter defect leading to a combined deficiency of catecholamines and serotonin. Patients are usually detected in infancy due to developmental delay, hypotonia, and extrapyramidal movements. Diagnosis is based on an abnormal neurotransmitter metabolite profile in CSF and reduced AADC activity in plasma. An elevation of vanillactic acid (VLA) has been described as the only abnormality detected in organic acid analysis (OA) of urine. We report a patient who presented in the neonatal period with lethargy, hypotonia, metabolic acid
- 2-Hydroxy-3-Methyl-Valerate [cytosol] ⇌ 2-Hydroxy-3-Methyl-Valerate [extracellular space]. Transport of 2-Hydroxy-3-Methyl-Valerate, no gene assigned. no evidence found for such a transport reactions, diffusion is assumed. Dectected in saliva and urine (HMDB00317).
- 2-Hydroxy-Isovalerate [cytosol] ⇌ 2-Hydroxy-Isovalerate [extracellular space]. Transport of 2-Hydroxy-Isovalerate, no gene assigned. no evidence found for such a transport reactions, diffusion is assumed. Dectected in blood, csf, urine, feces, saliva and urine (HMDB00407).
- 2-Methyl-3-Hydroxy-Butyrate [cytosol] → 2-Methyl-3-Hydroxy-Butyrate [extracellular space]. Transport of 2-Methyl-3-Hydroxy-Butyrate, Extracellular, no gene assigned. no evidence found for such a reaction, difussion is assumed, as detected in urine (HMDB00354).
- 2-Methyl-3-Hydroxy-Valerate [cytosol] → 2-Methyl-3-Hydroxy-Valerate [extracellular space]. Transport of 2-Methyl-3-Hydroxy-Valerate, no gene assigned. no evidence found for such a reaction, difussion is assumed, as detected in urine (HMDB29166).
- 3-Hydroxy-3-Methyl-Glutarate [cytosol] → 3-Hydroxy-3-Methyl-Glutarate [extracellular space]. Transport of 3-Hydroxy-3-Methyl-Glutarate, no gene assigned. no evidence found for such a reaction, difussion is assumed, as detected in urine and saliva (HMDB00355).
- 3-Methyl-Glutaconate [cytosol] → 3-Methyl-Glutaconate [extracellular space]. Transport of 3-Methyl-Glutaconate, Extracellular, no gene assigned. no evidence found for such a reaction, difussion is assumed, as detected in urine (HMDB00522).
- 3-Methyl-Glutarate [cytosol] → 3-Methyl-Glutarate [extracellular space]. Transport of 3-Methyl-Glutarate, no gene assigned. no evidence found for such a reaction, difussion is assumed, as detected in blood and urine (HMDB00752).
- Propionyl-Glycine [cytosol] → Propionyl-Glycine [extracellular space]. Transport of Propionyl-Glycine, Extracellular, no gene assigned. no evidence found for such a reaction, diffusion is assuemd as detected in urine (HMDB00783).
- Mevalonate-Lactone [cytosol] → Mevalonate-Lactone [extracellular space]. Transport of Mevalonate-Lactone, no gene assigned. PMID 11522061. no evidence found for such a reaction, diffusion is assuemd as detected in urine.
- Tiglyl Glycine [cytosol] → Tiglyl Glycine [extracellular space]. Transport of Tiglylglycine, Extracellular, no gene assigned. no evidence found for such a reaction, difussion is assumed, as detected in urine (HMDB00959).
- 3-Hydroxy-Glutarate [cytosol] → 3-Hydroxy-Glutarate [extracellular space]. Transport of 3-Hydroxy-Glutarate, Extracellular, no gene assigned. PMID 16573641, 18348873, 16111821. no evidence found for such reaction, but detected in urine (HMDB00428)
- Glutaconate [cytosol] → Glutaconate [extracellular space]. Transport of Glutaconate, Extracellular, no gene assigned. PMID 15922108. no evidence found for such reaction, but detected in urine (HMDB00620)
- 3-Hydroxyisovaleric Acid [cytosol] → 3-Hydroxyisovaleric Acid [extracellular space]. Transport of 3-Hydroxy-Isovalerate, Extracellular, no gene assigned. PMID 4684367, 7116632. no evidence found for such reaction, but detected in blood, urine, feces, and csf (HMDB00754)
- 3-Hydroxy-Adipate [cytosol] → 3-Hydroxy-Adipate [extracellular space]. Transport of 3-Hydroxy-Adipate, Extracellular, no gene assigned. PMID 2739576. no evidence found for such reaction, but detected in blood and urine (HMDB00345)
- 3-Hydroxy-Sebacic Acid [cytosol] → 3-Hydroxy-Sebacic Acid [extracellular space]. Transport of 3-Hydroxy-Sebacic Acid, Extracellular, no gene assigned. PMID 8295400, 14708889, 1444166. no evidence found for such reaction, but detected in blood and urine (HMDB00350)
- 3-Hydoxy-Suberic Acid [cytosol] → 3-Hydoxy-Suberic Acid [extracellular space]. Transport of 3-Hydoxy-Suberic Acid, Extracellular, no gene assigned. PMID 2001377. no evidence found for such reaction, but detected in blood and urine (HMDB00325)
- 5-Hydroxyhexanoic Acid [cytosol] → 5-Hydroxyhexanoic Acid [extracellular space]. Transport of 5-Hydroxy-Hexanoate, Extracellular, no gene assigned. PMID 8371066. no evidence found for such reaction, but detected in blood, feces, and urine (HMDB00525)
- 7-Hydroxy-Octanoate [cytosol] → 7-Hydroxy-Octanoate [extracellular space]. Transport of 7-Hydroxy-Octanoate, Extracellular, no gene assigned. PMID 8799296, 2094705. no evidence found for such reaction, but detected in urine (HMDB00486)
- Ethylmalonic Acid [cytosol] → Ethylmalonic Acid [extracellular space]. Transport of Ethylmalonic Acid, no gene assigned. PMID 500826, 8283379, 22133302, 8725270. no evidence found for such reaction, but detected in urine (HMDB00622)
- Hexanoyl-Glycine [cytosol] → Hexanoyl-Glycine [extracellular space]. Transport of Hexanoyl-Glycine, no gene assigned. PMID 500826, 8283379, 22133302, 8725270. no evidence found for such reaction, but detected in urine (HMDB00701)
- Methyl-Succinate [cytosol] → Methyl-Succinate [extracellular space]. Transport of Methyl-Succinate, no gene assigned. PMID 8799296, 2094705. no evidence found for such reaction, but detected in urine (HMDB01844)
- Suberyl-Glycine [cytosol] → Suberyl-Glycine [extracellular space]. Transport of Suberyl-Glycine, no gene assigned. PMID 2775902, 947635. no evidence found for such reaction, but detected in urine (HMDB00953)
- 4-Hydroxy-Butyrate [cytosol] → 4-Hydroxy-Butyrate [extracellular space]. Transport of 4-Hydroxy-Butyrate, Extracellular, no gene assigned. PMID 9553943, 3126356. no evidence found for such reaction, but detected in urine (HMDB00710)
- Digalactosylceramidesulfate [cytosol] → Digalactosylceramidesulfate [extracellular space]. Transport of Digalactosylceramidesulfate, no gene assigned. When situated in a membrane, sphingolipids first of all can diffuse as monomers in four directions. If we do not take into account the motions of the entire molecule that do not result in transport, like the rotation around their longitudinal axis and the wobble (279), sphingolipids can diffuse laterally in the two-dimensional plane of the membrane
- 1-Phosphatidyl-1D-Myo-Inositol [cytosol] → 1-Phosphatidyl-1D-Myo-Inositol [extracellular space]. Transport of 1-Phosphatidyl-1D-Myo-Inositol, no gene assigned. PMID 8145081. The data also clearly demonstrate that the efficiency of Fe and Zn transfer across the epithelial barrier can be decreased by lesser phosphorylated derivatives of IPo- This effect is largely dependent on the degree of phosphorylation of inositol. Finally, the results raise the possibility that intestinal cells may take up inositol phosphate-metal complexes that require cellular metabolism before the micronutrients can be transferred across the basolateral surface to complete the process of absorption.
- 1-Palmitoylglycerophosphoinositol [cytosol] → 1-Palmitoylglycerophosphoinositol [extracellular space]. Transport of 1-Palmitoylglycerophosphoinositol, no gene assigned. PMID 8145081. The data also clearly demonstrate that the efficiency of Fe and Zn transfer across the epithelial barrier can be decreased by lesser phosphorylated derivatives of IPo- This effect is largely dependent on the degree of phosphorylation of inositol. Finally, the results raise the possibility that intestinal cells may take up inositol phosphate-metal complexes that require cellular metabolism before the micronutrients can be transferred across the basolateral surface to complete the process of absorption.
- 1-Arachidonoylglycerophosphoinositol [cytosol] → 1-Arachidonoylglycerophosphoinositol [extracellular space]. Transport of 1-Arachidonoylglycerophosphoinositol, no gene assigned. PMID 8145081. The data also clearly demonstrate that the efficiency of Fe and Zn transfer across the epithelial barrier can be decreased by lesser phosphorylated derivatives of IPo- This effect is largely dependent on the degree of phosphorylation of inositol. Finally, the results raise the possibility that intestinal cells may take up inositol phosphate-metal complexes that require cellular metabolism before the micronutrients can be transferred across the basolateral surface to complete the process of absorption.
- Sphingomyelin [cytosol] → Sphingomyelin [extracellular space]. Transport of Sphingomyeline, no gene assigned. When situated in a membrane, sphingolipids first of all can diffuse as monomers in four directions. If we do not take into account the motions of the entire molecule that do not result in transport, like the rotation around their longitudinal axis and the wobble (279), sphingolipids can diffuse laterally in the two-dimensional plane of the membrane